Extracellular Vesicle-Mediated Mitochondrial Reprogramming in Cancer
Extracellular Vesicle-Mediated Mitochondrial Reprogramming in Cancer. Roger Carles-Fontana, et al. Cancers (Basel). 2022 Apr;14(8):1865. PMC9032679, F2

Mitochondrial processes affected in cancer. (A) Summarizes key metabolic processes in mitochondria. Metabolites such as glucose, fatty acids (FA) and glutamine are transformed into pyruvate, FA-CoA and glutamate and enter the TCA and β-oxidation cycles taking place in the mitochondrial matrix. These processes are used by the ETC to pump protons into the intermembrane space creating a chemical gradient used by complex V to generate ATP in a process called OXPHOS. (B) Summarizes the role of the Bcl-2 family proteins in the mitochondrial intrinsic pathway. Briefly, apoptotic stimuli lead to the formation of the pores in the OMM by Bax and Bak releasing cytochrome c into the cytoplasm which triggers the caspase cascade inducing apoptosis. The antiapoptotic members of the Bcl-2 family inhibit this process. (C) Summarizes the four main mitochondrial dynamics processes: mitochondrial fusion and fission, mitophagy, internal cristae architecture, and mitochondrial intracellular trafficking. In cancer, all these mitochondrial activities are dysregulated to support cancer energetic and biosynthetic demands, as well as survival. Abbreviations used: TCA: tricarboxylic acid. ATP: adenosine triphosphate. ETC: electron transport chain. OXPHOS: oxidative phosphorylation. I: complex I. II: complex II. III: complex III. IV: complex IV. V: complex V. OMM: outer mitochondrial membrane. IMM: inner mitochondrial membrane. IMS: intermembrane space. MICOS: mitochondrial contact site and cristae organizing system. Figure created with BioRender.com (accessed on 31 March 2022).

Text mining of the figure suggests these Homo sapiens genes: SMAR, MFN1, MFN2, OPA1, OPA2, BAX
